4-hydroxytamoxifen, dexamethasone, and retinoic acids regulation of p27 expression
Homo sapiens pathway, WikiPathways WP3879
Classified as: cancer; cancer pathway; breast cancer; breast cancer pathway

This pathway is modeled after Figure 7 in the article ''Upstream molecular signaling pathways of p27(Kip1) expression: effects of 4-hydroxytamoxifen, dexamethasone, and retinoic acids'' (See Bibliography). Several anticancer agents up-regulate expression of p27, a cyclin-dpendent kinase inhibitor that blocks the transition from G1 to S phase. The pathways used by the anticancer agents (retinoic acids, 4-hydroxytamoxifen, dexamethasone) are shown above from human breast cancer cells.

How the pathway is wired:
- EIF4EBP1 {P} leads to ERK2 (MAPK1):ERK1 (MAPK3) complex
- ERK2 (MAPK1):ERK1 (MAPK3) complex leads to MNK1 (MKNK1):MNK2 (MKNK2) complex
- MNK1 (MKNK1):MNK2 (MKNK2) complex leads to eIF4E
- eIF4E leads to [Cap-independent translation initiation of p27 mRNA through its 5'UTR]
- [Cap-independent translation initiation of p27 mRNA through its 5'UTR] inhibits Cancer
- 4-Hydroxytamoxifen leads to RTK (dashed line)
- 4-Hydroxytamoxifen leads to RAF1
- 4-Hydroxytamoxifen leads to Mlk3 (MAP3K11)
- 4-Hydroxytamoxifen leads to MTOR {P} (dashed line)
- RTK leads to (PIK3CA, PIK3CB, PIK3CD, PIK3R1, PIK3R2, PIK3R3)
- (PIK3CA, PIK3CB, PIK3CD, PIK3R1, PIK3R2, PIK3R3) leads to AKT (AKT1) {P}:PBK complex
- RAF1 leads to MEK2 (MAP2K2):MEK1 (MAP2K1) complex
- MEK2 (MAP2K2):MEK1 (MAP2K1) complex leads to ERK2 (MAPK1):ERK1 (MAPK3) complex
- Mlk3 (MAP3K11) leads to MKK3 (MAP2K3)
- MTOR {P} leads to EIF4EBP1 {P}
- EIF4EBP1 {P} leads to [Cap-independent translation initiation of p27 mRNA through its 5'UTR]
- Dexamethasone leads to MTOR {P} (dashed line)
- Dexamethasone leads to AMP/ATP ratio (dashed line)
- Dexamethasone leads to RAF1
- Dexamethasone leads to Mlk3 (MAP3K11)
- Dexamethasone leads to AMPK (PRKAA1) {P} (dashed line)
- AMP/ATP ratio leads to AMPK (PRKAA1) {P}
- AMPK (PRKAA1) {P} leads to TSC1:TSC2 complex
- TSC1:TSC2 complex <-> AKT (AKT1) {P}:PBK complex
- TSC1:TSC2 complex leads to MTOR {P}
- LY 294, 002 leads to (PIK3CA, PIK3CB, PIK3CD, PIK3R1, PIK3R2, PIK3R3)
- Rotenone leads to AMP/ATP ratio
- Retinoic acids? leads to Hypomethylation of 5' mRNA cap
- Hypomethylation of 5' mRNA cap leads to [Cap-independent translation initiation of p27 mRNA through its 5'UTR]
- NSC119889 leads to Hypomethylation of 5' mRNA cap
- MKK6 (MAP2K6):MKK3 (MAP2K3) complex leads to p38MAPK (MAP3K5)
- p38MAPK (MAP3K5) leads to MNK1 (MKNK1):MNK2 (MKNK2) complex
- AICA riboside compound C leads to AMPK (PRKAA1) {P}
- Triciribine leads to AKT (AKT1) {P}:PBK complex
- PD98059 leads to MEK2 (MAP2K2):MEK1 (MAP2K1) complex
- SB202190 leads to p38MAPK (MAP3K5)
- ERK inhibitor I leads to ERK2 (MAPK1):ERK1 (MAPK3) complex

Members (25): MKNK1, EIF4E, PRKAA1, MAP2K6, RAF1, MAP3K11, MAP2K2, AKT1, MAP3K5, MAP2K1, PBK, MKNK2, MAPK1, TSC1, MAPK3, MAP2K3, MTOR, EIF4EBP1, TSC2, PIK3CA, PIK3CB, PIK3CD, PIK3R1, PIK3R2, PIK3R3

Compounds: Triciribine (PubChem-compound 65399), LY 294, 002 (PubChem-compound 3973), SB202190 (PubChem-compound 5353940), Rotenone (PubChem-compound 6758), PD98059 (PubChem-compound 4713), AICA riboside compound C (PubChem-compound 17513), ERK inhibitor I (PubChem-compound 3377241), Retinoic acids? (HMDB0001852), NSC119889 (PubChem-compound 274104), 4-Hydroxytamoxifen (PubChem-compound 449459), Dexamethasone (PubChem-compound 5743)

Linked pathways: Cap-independent translation initiation of p27 mRNA through its 5'UTR
Diagram labels: Pathway 1; Pathway 3; Pathway 2; Pathway 4
Notes on components:
- [Cap-independent translation initiation of p27 mRNA through its 5'UTR]: Identifier not found
References:
- Eto I (2010) Upstream molecular signaling pathways of p27(Kip1) expression: effects of 4-hydroxytamoxifen, dexamethasone, and retinoic acids. Cancer Cell Int. PMID 20170512